# Hemagglutinin-neuraminidase (gene HN, UniProt P11235, HMDBP14334)

Organism: Mumps virus Miyahara vaccine
EC: 3.2.1.18
Specific function: Attaches the virus to sialic acid-containing cell receptors and thereby initiating infection. Binding of HN protein to the receptor induces a conformational change that allows the F protein to trigger virion/cell membranes fusion (By similarity).Neuraminidase activity ensures the efficient spread of the virus by dissociating the mature virions from the neuraminic acid containing glycoproteins.
Domains: HN (PF00423)

## Gene Ontology
Biological process: virion attachment to host cell; viral entry into host cell
Cellular component: virion membrane; host cell plasma membrane; viral envelope; integral to membrane
Molecular function: exo-alpha-(2->3)-sialidase activity; exo-alpha-(2->6)-sialidase activity; exo-alpha-(2->8)-sialidase activity; host cell surface receptor binding

## References
PMID 1585659, PMID 2762157